Biosynthesis of 20-epoxy-18-oxotryprostatin A, 20-hydroxy-18-oxotryprostatin A in Aspergillus fumigatus

Organism: Aspergillus fumigatus (NCBI taxon 746128)
Biosynthetic class: other ('Alkaloid')
Locus: MT424560.1, positions 1-23264
Annotation: completeness unknown, quality questionable, entry retired (Missing gene annotations).

Compounds
- 20-epoxy-18-oxotryprostatin A: SMILES COC1=CC2=C(C=C1)C(C[C@@H]1NC(=O)[C@@H]3CCCN3C1=O)=C(C(=O)[C@H]1OC1(C)C)N2; database ids npatlas:NPA030979
- 20-hydroxy-18-oxotryprostatin A: SMILES COC1=CC2=C(C=C1)C(C[C@@H]1NC(=O)[C@@H]3CCCN3C1=O)=C(C(=O)CC(C)(C)O)N2; database ids npatlas:NPA030980

References: PMID 32640519, doi:10.3390/md18070352